EC 5.5.1.26: nogalonic acid methyl ester cyclase (BRENDA)
Reaction: nogalaviketone = methyl nogalonate
Class: Isomerases > Intramolecular lyases > Intramolecular lyases (only sub-subclass identified to date)
Synonyms: methyl nogalonate cyclase, SnoaL
KEGG pathways: Biosynthesis of secondary metabolites; Biosynthesis of type II polyketide products

Protein:
- Streptomyces nogalater [Yuan 2014]
- snoaL (Q9RN59); Streptomyces nogalater [Sultana 2004a, Torkkell 2000, Sultana 2004b]

Reaction and mechanism:
- nogalaviketone = methyl nogalonate (the mechanism of the intramolecular aldol condensation catalysed by the enzyme is different from that of the classical aldolases, which employ covalent Schiff base formation or a metal ion cofactor. The invariant residue Asp121 acts as an acid/base catalyst during the reaction. Stabilisation of the enol(ate) intermediate is mainly achieved by the delocalisation of the electron pair over the extended p system of the substrate); Streptomyces nogalater [Sultana 2004b]

Natural substrates and products:
- methyl nogalonate -> nogalaviketone; Streptomyces nogalater [Sultana 2004b]
- nogalaviketone -> methyl nogalonate; Streptomyces nogalater [Yuan 2014]

Substrates and products:
- methyl nogalonate -> nogalaviketone (the mechanism of the intramolecular aldol condensation catalysed by the enzyme is different from that of the classical aldolases, which employ covalent Schiff base formation or a metal ion cofactor. The invariant residue Asp121 acts as an acid/base catalyst during the reaction. Stabilisation of the enol(ate) intermediate is mainly achieved by the delocalisation of the electron pair over the extended p system of the substrate); Streptomyces nogalater [Sultana 2004b]

Variants:
- D121A (inactive mutant enzyme); Streptomyces nogalater [Sultana 2004b]
- D121N (mutant enzyme forms insoluble inclusion bodies); Streptomyces nogalater [Sultana 2004b]
- F15Y (mutant enzyme shows 5% of the activity compared to the wild-type enzyme); Streptomyces nogalater [Sultana 2004b]
- Q105A (mutant enzyme shows 16% of the activity compared to the wild-type enzyme); Streptomyces nogalater [Sultana 2004b]
- Q105E (mutant enzyme forms insoluble inclusion bodies); Streptomyces nogalater [Sultana 2004b]

Subunits:
- tetramer (4 * 20471, calculated from sequence); Streptomyces nogalater [Sultana 2004a]
- tetramer (4 * 20472, mass spectrometry); Streptomyces nogalater [Sultana 2004a]

Molecular weight:
- 20471 Da (4 * 20471, calculated from sequence); Streptomyces nogalater [Sultana 2004a]
- 20472 Da (4 * 20472, mass spectrometry); Streptomyces nogalater [Sultana 2004a]

pH optimum:
- 7.5 (assay at); Streptomyces nogalater [Sultana 2004b]

Crystal structure:
- crystal structure of the enzyme with a bound product, determined to 1.35 A resolution; Streptomyces nogalater [Sultana 2004b]
- hanging-drop vapour-diffusion method. Crystals of a complex of the enzyme with the substrate nogalonic acid methyl ester, obtained using PEG 4000 as precipitant. The crystals are orthorhombic, space group I222, with unit-cell parameters a = 69.1, b = 72.0, c = 65.4 A. They diffract to 1.35 A resolution using synchrotron radiation; Streptomyces nogalater [Sultana 2004a]

Cloning:
- expressed in Streptomyces coeruleobidus strain DM; Streptomyces nogalater [Yuan 2014]
- expression in Escherichia coli; Streptomyces nogalater [Sultana 2004b]
- produced in Escherichia coli with an N-terminal 6*His tag; Streptomyces nogalater [Sultana 2004a]

Names used:
- methyl nogalonate cyclase; Streptomyces nogalater [Sultana 2004b]
- SnoaL; Streptomyces nogalater [Sultana 2004a, Sultana 2004b, Yuan 2014]

References:
[Sultana 2004a] Sultana, A.; Kallio, P.; Jansson, A.; Niemi, J.; Mäntsälä, P.; Schneider, G. Crystallization and preliminary crystallographic data of SnoaL, a polyketide cyclase in nogalamycin biosynthesis (2004), Acta Crystallogr. Sect. D, 60, 1118-1120.
[Torkkell 2000] Torkkell, S.; Kunnari. T.; Palmu, K.; Hakala, J.; Mäntsälä, P.; Ylihonko, K. Identification of a cyclase gene dictating the C-9 stereochemistry of anthracyclines from Streptomyces nogalater (2000), Antimicrob. Agents Chemother., 44, 396-399.
[Sultana 2004b] Sultana, A.; Kallio, P.; Jansson, A.; Wang, J.S.; Niemi, J.; Mäntsälä, P.; Schneider, G. Structure of the polyketide cyclase SnoaL reveals a novel mechanism for enzymatic aldol condensation (2004), EMBO J., 23, 1911-1921.
[Yuan 2014] Yuan, T.; Xie, L.; Zhu, B.; Hu, Y. Bioconversion of deoxysugar moieties to the biosynthetic intermediates of daunorubicin in an engineered strain of Streptomyces coeruleobidus (2014), Biotechnol. Lett., 36, 1809-1818 .